Operon: cysK
Organism: Escherichia coli K-12 MG1655
Source: RegulonDB 14.5
Location: 2532409-2533380, forward strand
Promoter sequences: the transcription start is the capital letter

Genes in order:
1. cysK (b2414): cysteine synthase A

Transcription units:
- cysK, from promoter cysKp2, start -65 from cysK, sequence ttattccatcttgcatgtcattatttcccttctgtatatagatatgctaaatccttacttCcgcatattctctgagcgggt; ends at a mapped terminator. Weak evidence, PMID 19838305, 3290198.
- cysK, from promoter cysKp1 (sigma70), start -32 from cysK, sequence gtatatagatatgctaaatccttacttccgcatattctctgagcgggtatgctacctgttGtatcccaatttcatacagtt; activated by CysB; ends at a mapped terminator. Weak evidence, PMID 3290198, 22092684.
